Malonyl-CoA biosynthesis in Acinetobacter baumannii (strain AYE)

Class: Lipid metabolism

Sub-pathway: malonyl-CoA from acetyl-CoA
Step 1 of 1: Acetyl-coenzyme A carboxylase carboxyl transferase subunit alpha, gene accA (ABAYE3153), UniProt B0V5P9, EC 2.1.3.15
  N(6)-carboxybiotinyl-L-lysyl-[protein] + acetyl-CoA = N(6)-biotinyl-L-lysyl-[protein] + malonyl-CoA [RHEA:54728]
  Location: Cytoplasm
  Evidence for the pathway: by sequence model
Step 1 of 1: Acetyl-coenzyme A carboxylase carboxyl transferase subunit beta, gene accD (ABAYE0614), UniProt B0V530, EC 2.1.3.15
  N(6)-carboxybiotinyl-L-lysyl-[protein] + acetyl-CoA = N(6)-biotinyl-L-lysyl-[protein] + malonyl-CoA [RHEA:54728]
  Cofactors: Zn(2+)
  Location: Cytoplasm
  Evidence for the pathway: by sequence model
